grixazone synthase / o-aminophenol oxidase
KEGG ortholog K20204
Symbol: griF
EC: 1.10.3.15, 1.10.3.4

[Reactions catalysed]
4 2-Aminophenol + 3 Oxygen <=> 2 2-Aminophenoxazin-3-one + 6 H2O (R00074)
2 3-Amino-4-hydroxybenzoate + Acetylcysteine + 2 Oxygen <=> Grixazone B + 4 H2O + CO2 (R10720)

[Pathways]
Tryptophan metabolism (map00380)
Biosynthesis of various other secondary metabolites (map00997)
Metabolic pathways (map01100)
Biosynthesis of secondary metabolites (map01110)

[Modules]
Grixazone biosynthesis, aspartate 4-semialdehyde => grixazone B (M00905)

[Functional classification]
Enzymes > 1. Oxidoreductases > 1.10  Acting on diphenols and related substances as donors > 1.10.3  With oxygen as acceptor > 1.10.3.4  o-aminophenol oxidase
Enzymes > 1. Oxidoreductases > 1.10  Acting on diphenols and related substances as donors > 1.10.3  With oxygen as acceptor > 1.10.3.15  grixazone synthase

[Cross-references]
GO: 0050149

[References]
Suzuki H et al. Novel benzene ring biosynthesis from C(3) and C(4) primary metabolites by two enzymes. J Biol Chem 281:36944-51 (2006) doi:10.1074/jbc.M608103200
